The menaquinone biosynthesis pathway in E
Synthesis and SAR studies of 1,4-benzoxazine MenB inhibitors: novel antibacterial agents against Mycobacterium tuberculosis. Xiaokai Li, et al. Bioorg Med Chem Lett. ;20(21):6306-6309. PMC2956582, F2

The menaquinone biosynthesis pathway in E. coli showing the reactions catalyzed by MenE and MenB.
